PIK3R4, phosphoinositide-3-kinase, regulatory subunit 4 (Homo sapiens)
============================================================

Lipid-related gene in the LIPID MAPS Proteome Database (LMP005209). Gene ID 30849. UniProt Q99570.

Synonyms: VPS15; p150
Alternate names: phosphoinositide 3-kinase regulatory subunit 4; PI3-kinase p150 subunit; PI3-kinase regulatory subunit 4; phosphoinositide 3-kinase adaptor protein; phosphatidylinositol 3-kinase-associated p150; phosphoinositide-3-kinase, regulatory subunit 4, p150
Map Location: 3q22.1
EC Number: 2.7.11.1
Catalytic Activity: ATP + a protein = ADP + a phosphoprotein.
Cofactor: Name=Mn(2+); Xref=ChEBI
Function: Regulatory subunit of the PI3K complex. May regulate membrane trafficking late in the endocytic pathway.
Ptm: Myristoylated.
Ptm: Probably autophosphorylated. {ECO
Similarity: Belongs to the protein kinase superfamily. Ser/Thr protein kinase family.
Similarity: Contains 1 protein kinase domain.
Similarity: Contains 3 HEAT repeats. {ECO
Similarity: Contains 7 WD repeats. {ECO
Subcellular Location: Late endosome . Note=Localizes also to discrete punctae along the ciliary axoneme.
Subunit: Heterodimer. This subunit, part of a complex composed of regulatory and catalytic subunits, associates with the phosphatidylinositol 3-kinase type 3 (PIK3C3). Forms a complex with BECN1, PIK3C3 and either UVRAG and KIAA0226/Rubicon, or with ATG14. In this complex, presence of UVRAG and ATG14 are mutually exclusive. Part of a complex composed by PIK3C3 and PIK3CB (By similarity). Interacts with RAB7A in the presence of PIK3C3/VPS34. {ECO
Tissue Specificity: Ubiquitously expressed.
Reactome pathways: Synthesis of PIPs at the early endosome membrane; Synthesis of PIPs at the late endosome membrane
GO function: ATP binding (IEA); protein kinase activity (NAS); protein serine/threonine kinase activity (IEA)
GO process: innate immune response (TAS); insulin receptor signaling pathway (TAS); phosphatidylinositol biosynthetic process (TAS); phospholipid metabolic process (TAS); protein phosphorylation (NAS); small molecule metabolic process (TAS); toll-like receptor 9 signaling pathway (TAS); toll-like receptor signaling pathway (TAS)
GO component: axoneme (ISS); cytosol (TAS); late endosome (IDA); membrane (IDA)
Domains: Armadillo-like helical; Armadillo-type fold; HEAT, type 2; Protein kinase domain; Protein kinase-like domain; Serine/threonine-protein kinase, active site; WD40 repeat, conserved site; WD40-repeat-containing domain; WD40/YVTN repeat-like-containing domain; WD40_repeat